N-(2'-(dimethylamino)ethyl)acridine-4-carboxamide
Homo sapiens, Comparative Toxicogenomics Database, MeSH C058332

N-(2'-(dimethylamino)ethyl)acridine-4-carboxamide binds to protein:
- ALB (PMID 10803926)

Interactions in context:
- AOX1 protein affects the metabolism of N-(2'-(dimethylamino)ethyl)acridine-4-carboxamide (PMID 20444863)
